lupenone
Homo sapiens, Comparative Toxicogenomics Database, MeSH C470592

Interactions in context:
- lupenone affects the reaction [SLC10A1 protein results in increased uptake of Taurocholic Acid] (PMID 34079822)
- lupenone inhibits the reaction [SLC10A1 protein results in increased uptake of Taurolithocholic Acid] (PMID 34079822)
- lupenone affects the reaction [SLC10A6 protein results in increased uptake of Dehydroepiandrosterone Sulfate] (PMID 34079822)
- lupenone affects the reaction [SLC10A6 protein results in increased uptake of Taurolithocholic Acid] (PMID 34079822)

Effects on cell and tissue processes:
- [aristolochic acid I affects cellular metabolic process] which results in decreased abundance of lupenone, in Kidney, Cell Line (PMID 33212167)
